Pathway: sterol biosynthesis
Organism: Pyrenophora dematioidea (Helminthosporium dematioideum)

Class: Steroid biosynthesis

Member: Sterol 14-alpha demethylase, gene ORF1, UniProt P0DXV0, EC 1.14.14.154
  a 14alpha-methyl steroid + 3 reduced [NADPH--hemoprotein reductase] + 3 O2 => a Delta(14) steroid + formate + 3 oxidized [NADPH--hemoprotein reductase] + 4 H2O + 4 H(+) [RHEA:54028]
  a 14alpha-methyl steroid + reduced [NADPH--hemoprotein reductase] + O2 => a 14alpha-hydroxymethyl steroid + oxidized [NADPH--hemoprotein reductase] + H2O + H(+) [RHEA:68060]
  a 14alpha-hydroxymethyl steroid + reduced [NADPH--hemoprotein reductase] + O2 => a 14alpha-formyl steroid + oxidized [NADPH--hemoprotein reductase] + 2 H2O + H(+) [RHEA:68064]
  a 14alpha-formyl steroid + reduced [NADPH--hemoprotein reductase] + O2 => a Delta(14) steroid + formate + oxidized [NADPH--hemoprotein reductase] + H2O + 2 H(+) [RHEA:68068]
  lanosterol + 3 reduced [NADPH--hemoprotein reductase] + 3 O2 => 4,4-dimethyl-5alpha-cholesta-8,14,24-trien-3beta-ol + formate + 3 oxidized [NADPH--hemoprotein reductase] + 4 H2O + 4 H(+) [RHEA:25286]
  lanosterol + reduced [NADPH--hemoprotein reductase] + O2 => 32-hydroxylanosterol + oxidized [NADPH--hemoprotein reductase] + H2O + H(+) [RHEA:75103]
  32-hydroxylanosterol + reduced [NADPH--hemoprotein reductase] + O2 => 32-oxolanosterol + oxidized [NADPH--hemoprotein reductase] + 2 H2O + H(+) [RHEA:75107]
  32-oxolanosterol + reduced [NADPH--hemoprotein reductase] + O2 => 4,4-dimethyl-5alpha-cholesta-8,14,24-trien-3beta-ol + formate + oxidized [NADPH--hemoprotein reductase] + H2O + 2 H(+) [RHEA:75111]
  eburicol + 3 reduced [NADPH--hemoprotein reductase] + 3 O2 => 14-demethyleburicol + formate + 3 oxidized [NADPH--hemoprotein reductase] + 4 H2O + 4 H(+) [RHEA:75439]
  eburicol + reduced [NADPH--hemoprotein reductase] + O2 => 32-hydroxyeburicol + oxidized [NADPH--hemoprotein reductase] + H2O + H(+) [RHEA:75427]
  32-hydroxyeburicol + reduced [NADPH--hemoprotein reductase] + O2 => 32-oxoeburicol + oxidized [NADPH--hemoprotein reductase] + 2 H2O + H(+) [RHEA:75431]
  32-oxoeburicol + reduced [NADPH--hemoprotein reductase] + O2 => 14-demethyleburicol + formate + oxidized [NADPH--hemoprotein reductase] + H2O + 2 H(+) [RHEA:75435]
  Cofactors: heme
  Location: Membrane; Single-pass membrane protein
  Evidence for the pathway: by similarity
